# Protein arginine N-methyltransferase 5 (gene PRMT5, UniProt O14744, HMDBP01721, locus 14q11.2); also called 72 kDa ICln-binding protein, Histone-arginine N-methyltransferase PRMT5, Jak-binding protein 1, SKB1 homolog, SKB1Hs, Shk1 kinase-binding protein 1 homolog, SubName: Putative uncharacterized protein PRMT5, SubName: cDNA FLJ90770 fis, clone THYRO1000866, highly similar to Protein arginine N-methyltransferase 5 (EC 2.1.1.-)

Organism: Homo sapiens
EC: 2.1.1.320
Location: Nucleus; Cytoplasm
General function: Involved in histone-arginine N-methyltransferase activity
Specific function: Arginine methyltransferase that can both catalyze the formation of omega-N monomethylarginine (MMA) and symmetrical dimethylarginine (sDMA), with a preference for the formation of MMA. Specifically mediates the symmetrical dimethylation of arginine residues in the small nuclear ribonucleoproteins Sm D1 (SNRPD1) and Sm D3 (SNRPD3); such methylation being required for the assembly and biogenesis of snRNP core particles. Methylates SUPT5H. Mono- and dimethylates arginine residues of myelin basic protein (MBP) in vitro. Plays a role in the assembly of snRNP core particles. May play a role in cytokine-activated transduction pathways. Negatively regulates cyclin E1 promoter activity and cellular proliferation. May regulate the SUPT5H transcriptional elongation properties. May be part of a pathway that is connected to a chloride current, possibly through cytoskeletal rearrangement. Methylates histone H2A and H4 'Arg-3' during germ cell development. Methylates histone H3 'Arg-8', which may repress transcription. Methylates the Piwi proteins (PIWIL1, PIWIL2 and PIWIL4), methylation of Piwi proteins being required for the interaction with Tudor domain-containing proteins and subsequent localization to the meiotic nuage. Methylates RPS10. Attenuates EGF signaling through the MAPK1/MAPK3 pathway acting at 2 levels. First, monomethylates EGFR; this enhances EGFR 'Tyr-1197' phosphorylation and PTPN6 recruitment, eventually leading to reduced SOS1 phosphorylation. Second, methylates RAF1 and probably BRAF, hence destabilizing these 2 signaling proteins and reducing their catalytic activity. Required for induction of E-selectin and VCAM-1, on the endothelial cells surface at sites of inflammation. Methylates HOXA9. Methylates and regulates SRGAP2 which is involved in cell migration and differentiation.
Domains: PRMT5 (PF05185)

## Reactions
S-Adenosylmethionine + arginine-[histone] = S-Adenosylhomocysteine + N(omega)-methyl-arginine-[histone] (experimental data)

## Pathways
Nucleocytoplasmic transport (map03013)

## Associated metabolites
Chloride ion; S-Adenosylmethionine; Cob(II)alamin; S-Adenosylhomocysteine; Dimethylarginine

## Gene Ontology
Biological process: spliceosomal snRNP assembly; regulation of mitosis; negative regulation of transcription from RNA polymerase II promoter; ncRNA metabolic process; histone H4-R3 methylation; endothelial cell activation; transcription, DNA-dependent; cell proliferation
Cellular component: nucleus; cytosol; protein complex
Component: cytoplasm; intracellular part; cell part
Function: catalytic activity; transferase activity; transferase activity, transferring one-carbon groups; methyltransferase activity
Molecular function: histone-arginine N-methyltransferase activity; chromatin binding; protein-arginine omega-N symmetric methyltransferase activity; ribonucleoprotein complex binding

## References
PMID 15489334, PMID 19608861, PMID 19413330, PMID 12665801, PMID 12508121, PMID 19054851, PMID 10531356, PMID 12718890, PMID 9556550, PMID 9843966, PMID 16087681, PMID 10734105, PMID 11152681, PMID 11747828, PMID 12101096, PMID 15485929, PMID 17709427, PMID 18404153, PMID 20159986, PMID 11181995